Relations of Homo sapiens LINC01639 in Comparative Toxicogenomics Database, through Pathway Commons

LINC01639 is affected by Aflatoxin B2 alpha [PMID 30157460].